One subsystem of STM_v1_0, a genome-scale metabolic model of Salmonella enterica subsp. enterica serovar Typhimurium str. LT2: 41 reactions and 18 genes.

reaction | equation | compartment | EC | gene rule | PMID
1,4-alpha-D-glucan transport via diffusion (extracellular to periplasm) irreversible | 1,4-alpha-D-glucan [extracellular space] → 1,4-alpha-D-glucan [periplasm] | several | 2.4.1.161 | lamB | -
N-acetylneuraminate transport via diffusion (extracellular to periplasm) | N-Acetylneuraminate [extracellular space] ⇌ N-Acetylneuraminate [periplasm] | several | - | ompF or ompC | -
Adenosine transport via diffusion (extracellular to periplasm) | Adenosine [extracellular space] ⇌ Adenosine [periplasm] | several | - | tsx | -
Adenosylcobalimin transport via ton system (extermal) | Adenosylcobalamin [extracellular space] + H+ [periplasm] → Adenosylcobalamin [periplasm] + H+ [cytosol] | several | - | btuB and (tonB and exbD and exbB) | -
Aerobactin secretion (to extracellular) | Aerobactin minus Fe3 [periplasm] + H+ [periplasm] → Aerobactin minus Fe3 [extracellular space] + H+ [cytosol] | several | - | - | -
Aerobactin transport via ton system (extracellular) | Aerobactin [extracellular space] + H+ [periplasm] → Aerobactin [periplasm] + H+ [cytosol] | several | - | - | -
Cobinamide transport via ton system (extermal) | Cobinamide [extracellular space] + H+ [periplasm] → Cobinamide [periplasm] + H+ [cytosol] | several | - | btuB and (tonB and exbD and exbB) | -
Cob(1)alamin transport via ton system (extermal) | Cob(I)alamin [extracellular space] + H+ [periplasm] → Cob(I)alamin [periplasm] + H+ [cytosol] | several | - | btuB and (tonB and exbD and exbB) | -
Coprogen transport via ton system (extracellular) | Coprogen [extracellular space] + H+ [periplasm] → Coprogen [periplasm] + H+ [cytosol] | several | - | fhuE and (tonB and exbD and exbB) | -
Deoxycytidine transport via diffusion (extracellular to periplasm) | Deoxycytidine [extracellular space] ⇌ Deoxycytidine [periplasm] | several | - | tsx | -
Fatty acid (dodecanoate) transport via facilitated irreversible diffusion (extracellular to periplasm) | Dodecanoate (n-C12:0) [extracellular space] → Dodecanoate (n-C12:0) [periplasm] | several | - | fadL | -
Deoxyuridine transport via diffusion (extracellular to periplasm) | Deoxyuridine [extracellular space] ⇌ Deoxyuridine [periplasm] | several | - | tsx | -
Deoxyadenosine transport via diffusion (extracellular to periplasm) | Deoxyadenosine [extracellular space] ⇌ Deoxyadenosine [periplasm] | several | - | tsx | -
Ferric 2,3-dihydroxybenzoylserine transport via ton system (extracellular) | Ferric 2,3-dihydroxybenzoylserine [extracellular space] + H+ [periplasm] → Ferric 2,3-dihydroxybenzoylserine [periplasm] + H+ [cytosol] | several | - | cirA and (tonB and exbD and exbB) | -
Fe(III)hydroxamine transport via ton system (extracellular) | Fe(III)hydroxamate [extracellular space] + H+ [periplasm] → Fe(III)hydroxamate [periplasm] + H+ [cytosol] | several | - | fhuA and (tonB and exbD and exbB) | -
Ferrichrome transport via ton system (extracellular) | Ferrichrome [extracellular space] + H+ [periplasm] → Ferrichrome [periplasm] + H+ [cytosol] | several | - | fhuA and (tonB and exbD and exbB) | -
Fe-enterobactin transport via ton system (extracellular) | Fe-enterobactin [extracellular space] + H+ [periplasm] → Fe-enterobactin [periplasm] + H+ [cytosol] | several | - | fepA and (tonB and exbD and exbB) | -
Ferroxamine transport via ton system (extracellular) | Generic ferrioxamine-Fe-III [extracellular space] + H+ [periplasm] → Generic ferrioxamine-Fe-III [periplasm] + H+ [cytosol] | several | - | fhuA and (tonB and exbD and exbB) | -
Glucose transport via diffusion (extracellular to periplasm) | D-Glucose [extracellular space] → D-Glucose [periplasm] | several | - | lamB | -
Guanine transport via diffusion (extracellular to periplasm) | Guanine [extracellular space] ⇌ Guanine [periplasm] | several | - | tsx | -
H2O transport via diffusion (extracellular to periplasm) | H2O [extracellular space] ⇌ H2O [periplasm] | several | - | ompN or ompF or ompC or phoE or spontaneous or yshA | -
Hexadecanoate transport via facilitated irreversible diffusion (extracellular to periplasm) | Hexadecanoate (n-C16:0) [extracellular space] → Hexadecanoate (n-C16:0) [periplasm] | several | - | fadL | -
Hexadecenoate transport via facilitated irreversible diffusion (extracellular to periplasm) | Hexadecenoate (n-C16:1) [extracellular space] → Hexadecenoate (n-C16:1) [periplasm] | several | - | fadL | -
Inosine transport via diffusion (extracellular to periplasm) | Inosine [extracellular space] ⇌ Inosine [periplasm] | several | - | tsx | -
KDO(2)-lipid IV A transport via vector (periplasm to extracellular) | KDO(2)-lipid IV(A) [periplasm] → KDO(2)-lipid IV(A) [extracellular space] | several | - | - | -
Myo-inositol phosphate transport via diffusion (extracellular to periplasm) | Myo-Inositol hexakisphosphate [extracellular space] → Myo-Inositol hexakisphosphate [periplasm] | several | - | - | -
Octadecanoate transport via facilitated irreversible diffusion (extracellular to periplasm) | Octadecanoate (n-C18:0) [extracellular space] → Octadecanoate (n-C18:0) [periplasm] | several | - | fadL | -
Octadecenoate (n-C18:1) transport via facilitated irreversible diffusion (extracellular to periplasm) | Octadecenoate (n-C18:1) [extracellular space] → Octadecenoate (n-C18:1) [periplasm] | several | - | fadL | -
Maltohexaose transport via diffusion (extracellular to periplasm) irreversible | Maltohexaose [extracellular space] → Maltohexaose [periplasm] | several | - | lamB | -
Protoheme transport irreversible out via diffusion (periplasm to extracellular) | Protoheme [periplasm] → Protoheme [extracellular space] | several | - | - | -
MaltopentaoseMaltotriose transport via diffusion (extracellular to periplasm) irreversible | Maltopentaose [extracellular space] → Maltopentaose [periplasm] | several | - | lamB | -
Maltotriose transport via diffusion (extracellular to periplasm) irreversible | Maltotriose [extracellular space] → Maltotriose [periplasm] | several | - | lamB | -
MaltotetraoseMaltotriose transport via diffusion (extracellular to periplasm) irreversible | Maltotetraose [extracellular space] → Maltotetraose [periplasm] | several | - | lamB | -
MaltoseMaltotriose transport via diffusion (extracellular to periplasm) irreversible | Maltose [extracellular space] → Maltose [periplasm] | several | - | lamB | -
Tetradecanoate transport via facilitated irreversible diffusion (extracellular to periplasm) | Tetradecanoate (n-C14:0) [extracellular space] → Tetradecanoate (n-C14:0) [periplasm] | several | - | fadL | -
Tetradecenoate transport via facilitated irreversible diffusion (extracellular to periplasm) | Tetradecenoate (n-C14:1) [extracellular space] → Tetradecenoate (n-C14:1) [periplasm] | several | - | fadL | -
Uridine transport via diffusion (extracellular to periplasm) | Uridine [extracellular space] ⇌ Uridine [periplasm] | several | - | tsx | -
Ferrioxamine G fe transport via ton system extermal | Ferrioxamine-G-fe [extracellular space] + H+ [periplasm] → Ferrioxamine-G-fe [periplasm] + H+ [cytosol] | several | - | foxA and (tonB and exbD and exbB) | -
Ferrioxamine B fe transport via diffusion extracellular to periplasm | Ferrioxamine-B-fe [extracellular space] ⇌ Ferrioxamine-B-fe [periplasm] | several | - | foxA | -
Ferrioxamine E fe transport via diffusion extracellular to periplasm | Ferrioxamine-E-fe [extracellular space] ⇌ Ferrioxamine-E-fe [periplasm] | several | - | foxA | -
Salmochelin S4 Fe III transport via ton system extracellular | H+ [periplasm] + Salmochelin-S4-Fe-III [extracellular space] → H+ [cytosol] + Salmochelin-S4-Fe-III [periplasm] | several | - | (fepA or cirA or iroN) and (tonB and exbD and exbB) | -

Genes: lamB, ompF, ompC, tsx, btuB, tonB, exbD, exbB, fhuE, fadL, cirA, fhuA, fepA, ompN, phoE, yshA, foxA, iroN

Subsystem: Transport Outer Membrane